Pathway figure: PPI network of the DEGs, and the expression levels of the hub genes in PDAC tissues and normal tissues
Paper: Four potential microRNAs affect the progression of pancreatic ductal adenocarcinoma by targeting MET via the PI3K/AKT signaling pathway. Li-Chao Yao, et al. Oncol Lett. 2021 Apr;21(4):326. PMC7933770, F2
Possible Homo sapiens genes, matched automatically to the figure's text: MMP14, EPHA4, PDK4, DDX60

Caption: PPI network of the DEGs, and the expression levels of the hub genes in PDAC tissues and normal tissues. (A) The Cytoscape software was used to construct a DEG-based PPI network. Upregulated genes are marked in red, while downregulated genes are marked in blue. (B) BiNGO was used to construct the biological processes of the hub genes. The color depth of the nodes refer to the corrected P-value of ontologies, while the size of the nodes refer to the number of genes that are involved in the ontologies. (C) The Gene Expression Profiling Interactive Analysis database was used to analyze the differences in the expression levels the hub genes between PDAC tissues and normal pancreatic tissues. *P<0.05. PPI, protein-protein interaction; DEGs, differentially expressed genes; PDAC, pancreatic ductal adenocarcinoma.
